EC 6.3.2.19: ubiquitin-protein ligase (BRENDA)
Class: Ligases > Forming carbon-nitrogen bonds > Acid—amino-acid ligases (peptide synthases)
deleted. The ubiquitinylation process is now known to be performed by several enzymes in sequence, starting with EC 6.2.1.45 (ubiquitin-activating enzyme E1) and followed by several transfer reactions, including those of EC 2.3.2.23 (E2 ubiquitin-conjugating enzyme) and EC 2.3.2.27 (RING-type E3 ubiquitin transferase)